Pathway figure: Molecular mechanisms of necroptosis and cuproptosis
Paper: Targeting Programmed Cell Death in Depression: A Review of Traditional Chinese Medicine Interventions Based on Preclinical Evidence. Huanhuan Jia, et al. Neuropsychiatr Dis Treat. 2026;22(NA). PMC12998926, F6
Text mining of the figure suggests these Homo sapiens genes: TNF, TRAF2, TRAF5, TRADD, SLC31A1, FADD, RIPK3, MLKL, DLAT, ATP7B, FES

Caption: Molecular mechanisms of necroptosis and cuproptosis. Necroptosis is triggered by death receptors. For example, the binding of TNF-α to TNFR1 first promotes the assembly of Complex I at the plasma membrane, which contains RIPK1. Subsequently, upon deubiquitination of RIPK1, this membrane-associated complex dissociates and reforms in the cytosol as Complex II, which contains RIPK1, caspase-8, FADD, and other components. When the activity of Caspase-8 is inhibited, the necroptosis pathway is initiated: RIPK1 is phosphorylated and binds to RIPK3 to form necrosomes; phosphorylated RIPK3 then phosphorylates MLKL, leading to its oligomerization and translocation to the cell membrane; and oligomerized MLKL alters membrane permeability by increasing Na+ and Ca2+ influx, forming membrane pores, and ultimately disrupting membrane integrity, triggering necroptosis. Cuproptosis is triggered by excessive copper, and its occurrence depends on intracellular copper accumulation and the lipoylation state of mitochondrial tricarboxylic acid cycle enzymes. When the copper ionophore Elesclomol disrupts copper homeostasis regulated by the copper transporters SLC31A1/ATP7α/β, it leads to intracellular copper accumulation; the mitochondrial matrix reductase FDX1 reduces Cu2+ to Cu+ and releases it into mitochondria, whereas FDX1, as an acylation effector, promotes the accumulation of lipoylated DLAT proteins. Cu+ binds to lipoylated DLAT, triggering disulfide bond-dependent aggregation to form toxic aggregates, accompanied by the loss of iron‒sulfur cluster proteins, ultimately inducing proteotoxic stress and leading to cell death. This diagram was created at https://www.biorender.com
